cyprodinil
Mus musculus, Comparative Toxicogenomics Database, MeSH C108338

Cyprodinil results in increased phosphorylation of protein:
- Mapk1, Mapk3 (PMID 23228475)

Cyprodinil affects the localization of protein:
- Ahr (PMID 23228475)

Cyprodinil results in increased expression of mRNA:
- Cyp1a1 (PMID 23228475)

Cyprodinil results in increased expression of protein:
- Cyp1a1 (PMID 23228475)

Interactions in context:
- AHR protein affects the reaction [cyprodinil results in increased expression of CYP1A1 protein] (PMID 23228475)
- [cyprodinil co-treated with mepanipyrim co-treated with pyrimethanil] results in increased expression of AIF1 protein (PMID 31939705)
- ARNT protein affects the reaction [cyprodinil results in increased expression of CYP1A1 protein] (PMID 23228475)
- [cyprodinil co-treated with mepanipyrim co-treated with pyrimethanil] results in increased expression of BACE1 protein (PMID 31939705)
- 2-methyl-2H-pyrazole-3-carboxylic acid (2-methyl-4-o-tolylazophenyl)amide inhibits the reaction [cyprodinil results in increased expression of CYP1A1 mRNA] (PMID 23228475)
- 2-methyl-2H-pyrazole-3-carboxylic acid (2-methyl-4-o-tolylazophenyl)amide inhibits the reaction [cyprodinil results in increased expression of CYP1A1 protein] (PMID 23228475)
- [cyprodinil co-treated with mepanipyrim co-treated with pyrimethanil] results in increased expression of GFAP protein (PMID 31939705)
- [cyprodinil co-treated with mepanipyrim co-treated with pyrimethanil] results in decreased expression of NEP protein (PMID 31939705)
- [cyprodinil binds to and results in decreased activity of PTGS2 protein] which results in decreased chemical synthesis of and results in decreased secretion of Prostaglandin D2 (PMID 26359731)

Effects on cell and tissue processes:
- cyprodinil results in increased negative regulation of prostaglandin biosynthetic process, in Sertoli Cells, Cell Line (PMID 26359731)
- [cyprodinil co-treated with mepanipyrim co-treated with pyrimethanil] results in increased positive regulation of cell population proliferation, in CA1 Region, Hippocampal, Neurons (PMID 31939705)
- [cyprodinil co-treated with mepanipyrim co-treated with pyrimethanil] results in increased positive regulation of cell size, in Dentate Gyrus, Astrocytes (PMID 31939705)
- [cyprodinil co-treated with mepanipyrim co-treated with pyrimethanil] results in increased positive regulation of cell size, in CA1 Region, Hippocampal, Astrocytes (PMID 31939705)
- [cyprodinil co-treated with mepanipyrim co-treated with pyrimethanil] results in increased positive regulation of microglial cell activation, in Dentate Gyrus, Microglia (PMID 31939705)
- [cyprodinil co-treated with mepanipyrim co-treated with pyrimethanil] results in increased positive regulation of microglial cell activation, in CA1 Region, Hippocampal, Microglia (PMID 31939705)
- [cyprodinil co-treated with mepanipyrim co-treated with pyrimethanil] results in increased positive regulation of microglial cell activation, in CA3 Region, Hippocampal, Microglia (PMID 31939705)
- [cyprodinil co-treated with mepanipyrim co-treated with pyrimethanil] results in increased positive regulation of microglial cell activation, in CA2 Region, Hippocampal, Microglia (PMID 31939705)
